Reaction: NADH + asperlicin C + H(+) + O2 = asperlicin E + NAD(+) + H2O
Mass and charge balanced.
Compounds:
- NADH (MNXM10; chebi:57945), C21H27N7O14P2, charge -2, SMILES NC(=O)C1=CN([C@@H]2O[C@H](COP(=O)([O-])OP(=O)([O-])OC[C@H]3O[C@@H](N4C=NC5=C4N=CN=C5N)[C@H](O)[C@@H]3O)[C@@H](O)[C@H]2O)C=CC1
- asperlicin C (MNXM1100885; chebi:90904), C25H18N4O2, charge 0, SMILES O=C1N[C@@H](CC2=CNC3=CC=CC=C23)C2=NC3=CC=CC=C3C(=O)N2C2=CC=CC=C12
- H(+) (MNXM1; mnx:PROTON), H, charge 1, SMILES [H+]
- O2 (MNXM735438; chebi:15379), O2, charge 0, SMILES O=O
- asperlicin E (MNXM729210; chebi:90903), C25H18N4O3, charge 0, SMILES O=C1C2=C(C=CC=C2)N=C2[C@@H]3C[C@]4(O)C5=CC=CC=C5N[C@@H]4N3C(=O)C3=C(C=CC=C3)N12
- NAD(+) (MNXM8; chebi:57540), C21H26N7O14P2, charge -1, SMILES NC(=O)C1=CC=C[N+]([C@@H]2O[C@H](COP(=O)([O-])OP(=O)([O-])OC[C@H]3O[C@@H](N4C=NC5=C4N=CN=C5N)[C@H](O)[C@@H]3O)[C@@H](O)[C@H]2O)=C1
- H2O (WATER; mnx:WATER), H2O, charge 0, SMILES [H]O[H]

The same reaction in each source database:
- KEGG: Asperlicin C + NADH + H+ + Oxygen <=> Asperlicin E + NAD+ + H2O
- Rhea: asperlicin C + NADH + O2 + H(+) = asperlicin E + NAD(+) + H2O

Names: asperlicin C,NADH:oxygen oxidoreductase; asperlicin C monooxygenase
EC numbers: 1.14.13.216 (asperlicin C monooxygenase)
Source identifiers: KEGG R11156, Rhea 49052
MetaNetX MNXR114455
